Left side:
- 2-(2-chloro-2,5-dihydro-4-methyl-5-oxofuryl)acetate: CHEBI:231611; formula C7H6ClO4, charge -1; SMILES CC1=CC(Cl)(CC(=O)[O-])OC1=O
Right side:
- trans-2-methyl-4-carboxylatomethylenebut-2-en-1,4-olide [trans-2-methyl-4-carboxylatomethylenebut-2-en-1,4-olide(1−)]: CHEBI:231643; formula C7H5O4, charge -1; SMILES CC1=C/C(=C/C(=O)[O-])OC1=O
- chloride: CHEBI:17996; formula Cl, charge -1; SMILES [Cl-]
- H(+) [hydron]: CHEBI:15378; formula H, charge 1; SMILES [H+]
Reaction SMILES (left to right): CC1=CC(Cl)(CC(=O)[O-])OC1=O>>CC1=C/C(=C/C(=O)[O-])OC1=O.[Cl-].[H+]
Status: approved, chemically balanced.

Literature: PMID:15774876

These participants make up RHEA:80743: 2-(2-chloro-2,5-dihydro-4-methyl-5-oxofuryl)acetate = trans-2-methyl-4-carboxylatomethylenebut-2-en-1,4-olide + chloride + H(+)
Cross-references: MetaCyc RXN-9904
Comment: This reaction can occur spontaneously.
